Organism: Bacteroides cellulosilyticus DSM 14838
Source: RegPrecise 3
Regulator type: Transcription factor
Regulation mode: repressor
Size: 2 genes in 1 operons
Method: comparative genomics reconstruction; positions are relative to the first gene's start codon

Regulated operons:
- susC2-susD2. Sites: ATTTTTACTACTTTTTTGGA at -208 (score 5.7); AAAACTACTACTTTTTCACT at -131 (score 6.2). Genes: susC2 (BACCELL_04952): SusC2, outer membrane protein involved in starch binding; susD2 (BACCELL_04951): SusD2, outer membrane protein involved in starch binding.

Regulon: SusR2 regulon
Biological process: Starch utilization
Regulator family: [Other]
Regulator locus tag: BACCELL_04954
Regulog: SusR2 - Bacteroidaceae
